Organism: Methanosarcina acetivorans (strain ATCC 35395 / DSM 2834 / JCM 12185 / C2A)

Sub-pathway: IMP from hypoxanthine
Step 1 of 1: Hypoxanthine/guanine phosphoribosyltransferase, gene hpt (MA_0717), UniProt Q8TSS8, EC 2.4.2.8
  IMP + diphosphate = hypoxanthine + 5-phospho-alpha-D-ribose 1-diphosphate [RHEA:17973]
  GMP + diphosphate = guanine + 5-phospho-alpha-D-ribose 1-diphosphate [RHEA:25424]
  Location: Cytoplasm

Pathway: IMP biosynthesis via salvage pathway (purine metabolism) in Methanosarcina acetivorans (strain ATCC 35395 / DSM 2834 / JCM 12185 / C2A).
